Equation: (2S,6S)-2,6-diaminopimelate = meso-2,6-diaminopimelate
Left side:
- (2S,6S)-2,6-diaminopimelate [(2S,6S)-2,6-diaminopimelic acid dizwitterion]: CHEBI:57609; formula C7H14N2O4, charge 0; SMILES [NH3+][C@@H](CCC[C@H]([NH3+])C(=O)[O-])C(=O)[O-]
Right side:
- meso-2,6-diaminopimelate [meso-2,6-diaminopimelic acid dizwitterion]: CHEBI:57791; formula C7H14N2O4, charge 0; SMILES [NH3+][C@H](CCC[C@H]([NH3+])C(=O)[O-])C(=O)[O-]
Reaction SMILES (left to right): [NH3+][C@@H](CCC[C@H]([NH3+])C(=O)[O-])C(=O)[O-]>>[NH3+][C@H](CCC[C@H]([NH3+])C(=O)[O-])C(=O)[O-]
Status: approved, chemically balanced.

Enzymes curated in Swiss-Prot (424 proteins, 422 organisms):
- Bacillus subtilis (strain 168): dapF (O32114; by sequence model); racX (P32960; experimental; PMID:28894939)
- Corynebacterium glutamicum (strain ATCC 13032 / DSM 20300 / JCM 1318 / BCRC 11384 / CCUG 27702 / LMG 3730 / NBRC 12168 / NCIMB 10025 / NRRL B-2784 / 534): dapF (Q8NP73; experimental; PMID:12948639)
- Escherichia coli (strain K12): dapF (P0A6K1; experimental; PMID:3042781, PMID:6378903)
- Haemophilus influenzae (strain ATCC 51907 / DSM 11121 / KW20 / Rd): dapF (P44859; experimental; PMID:10194362)
- Mycobacterium tuberculosis (strain ATCC 25618 / H37Rv): dapF (P9WP19; experimental; PMID:16907737, PMID:18269631)
- Thermotoga maritima (strain ATCC 43589 / DSM 3109 / JCM 10099 / NBRC 100826 / MSB8): dapF (Q9X1L0; experimental; PMID:30548096)
- Acaryochloris marina (strain MBIC 11017): dapF (B0C312; by sequence model)
- Acetivibrio thermocellus (strain ATCC 27405 / DSM 1237 / JCM 9322 / NBRC 103400 / NCIMB 10682 / NRRL B-4536 / VPI 7372) (Clostridium thermocellum): dapF (A3DK16; by sequence model)
- Acidiphilium cryptum (strain JF-5): dapF (A5G1F7; by sequence model)
- Acidothermus cellulolyticus (strain ATCC 43068 / DSM 8971 / 11B): dapF (A0LUZ5; by sequence model)
- Acidovorax ebreus (strain TPSY) (Diaphorobacter sp. (strain TPSY)): dapF (B9MFT0; by sequence model)
- Acinetobacter baumannii (strain AB0057): dapF (B7I5Y5; by sequence model)
- Acinetobacter baumannii (strain AB307-0294): dapF (B7GY71; by sequence model)
- Acinetobacter baumannii (strain ACICU): dapF (B2HX82; by sequence model)
- Acinetobacter baumannii (strain ATCC 17978 / DSM 105126 / CIP 53.77 / LMG 1025 / NCDC KC755 / 5377): dapF (A3M804; by sequence model)
- Acinetobacter baumannii (strain AYE): dapF (B0VDN4; by sequence model)
- Acinetobacter baumannii (strain SDF): dapF (B0VT30; by sequence model)
- Acinetobacter baylyi (strain ATCC 33305 / BD413 / ADP1): dapF (Q6F950; by sequence model)
- Actinobacillus pleuropneumoniae serotype 3 (strain JL03): dapF (B0BRC5; by sequence model)
- Actinobacillus pleuropneumoniae serotype 5b (strain L20): dapF (A3N2H9; by sequence model)
- Actinobacillus pleuropneumoniae serotype 7 (strain AP76): dapF (B3GYL3; by sequence model)
- Actinobacillus succinogenes (strain ATCC 55618 / DSM 22257 / CCUG 43843 / 130Z): dapF (A6VQR8; by sequence model)
- Aeromonas hydrophila subsp. hydrophila (strain ATCC 7966 / DSM 30187 / BCRC 13018 / CCUG 14551 / JCM 1027 / KCTC 2358 / NCIMB 9240 / NCTC 8049): dapF (A0KFI1; by sequence model)
- Aeromonas salmonicida (strain A449): dapF (A4SRW9; by sequence model)
- Afipia carboxidovorans (strain ATCC 49405 / DSM 1227 / KCTC 32145 / OM5) (Oligotropha carboxidovorans): dapF (B6JAP3; by sequence model)
- Agathobacter rectalis (strain ATCC 33656 / DSM 3377 / JCM 17463 / KCTC 5835 / VPI 0990) (Eubacterium rectale): dapF (C4Z900; by sequence model)
- Agrobacterium fabrum (strain C58 / ATCC 33970) (Agrobacterium tumefaciens (strain C58)): dapF (Q8UC03; by sequence model)
- Albidiferax ferrireducens (strain ATCC BAA-621 / DSM 15236 / T118) (Rhodoferax ferrireducens): dapF (Q21SV0; by sequence model)
- Alcanivorax borkumensis (strain ATCC 700651 / DSM 11573 / NCIMB 13689 / SK2): dapF (Q0VM18; by sequence model)
- Aliivibrio fischeri (strain ATCC 700601 / ES114) (Vibrio fischeri): dapF (Q5E1W7; by sequence model)
- Aliivibrio salmonicida (strain LFI1238) (Vibrio salmonicida (strain LFI1238)): dapF (B6EP85; by sequence model)
- Alkalilimnicola ehrlichii (strain ATCC BAA-1101 / DSM 17681 / MLHE-1): dapF (Q0ACL9; by sequence model)
- Alkaliphilus metalliredigens (strain QYMF): dapF (A6TRX5; by sequence model)
- Alkaliphilus oremlandii (strain OhILAs) (Clostridium oremlandii (strain OhILAs)): dapF (A8MH77; by sequence model)
- Aquifex aeolicus (strain VF5): dapF (O67693; by sequence model)
- Arabidopsis thaliana (Mouse-ear cress): DAPF (Q9LFG2)
- Archaeoglobus fulgidus (strain ATCC 49558 / DSM 4304 / JCM 9628 / NBRC 100126 / VC-16): dapF (O29511; by sequence model)
- Aromatoleum aromaticum (strain DSM 19018 / LMG 30748 / EbN1) (Azoarcus sp. (strain EbN1)): dapF (Q5P2V2; by sequence model)
- Azoarcus olearius: dapF (A1K306; by sequence model)
- Azobacteroides pseudotrichonymphae genomovar. CFP2: dapF (B6YS11; by sequence model)
- Azotobacter vinelandii (strain DJ / ATCC BAA-1303): dapF (C1DJ56; by sequence model)
- Bacillus anthracis: dapF (Q81XR2; by sequence model)
- Bacillus anthracis (strain A0248): dapF (C3PDH0; by sequence model)
- Bacillus anthracis (strain CDC 684 / NRRL 3495): dapF (C3LC72; by sequence model)
- Bacillus cereus (strain 03BB102): dapF (C1EX98; by sequence model)
- Bacillus cereus (strain AH187): dapF (B7HUS8; by sequence model)
- Bacillus cereus (strain AH820): dapF (B7JDJ2; by sequence model)
- Bacillus cereus (strain ATCC 10987 / NRS 248): dapF (Q72YE7; by sequence model)
- Bacillus cereus (strain ATCC 14579 / DSM 31 / CCUG 7414 / JCM 2152 / NBRC 15305 / NCIMB 9373 / NCTC 2599 / NRRL B-3711): dapF (Q816D1; by sequence model)
- Bacillus cereus (strain B4264): dapF (B7HBI0; by sequence model)
- Bacillus cereus (strain G9842): dapF (B7IMV5; by sequence model)
- Bacillus cereus (strain ZK / E33L): dapF (Q632C7; by sequence model)
- Bacillus cytotoxicus (strain DSM 22905 / CIP 110041 / 391-98 / NVH 391-98): dapF (A7GUE1; by sequence model)
- Bacillus licheniformis (strain ATCC 14580 / DSM 13 / JCM 2505 / CCUG 7422 / NBRC 12200 / NCIMB 9375 / NCTC 10341 / NRRL NRS-1264 / Gibson 46): dapF (Q65FD6; by sequence model)
- Bacillus mycoides (strain KBAB4) (Bacillus weihenstephanensis): dapF (A9VN01; by sequence model)
- Bacillus pumilus (strain SAFR-032): dapF (A8FH15; by sequence model)
- Bacillus thuringiensis (strain Al Hakam): dapF (A0RKC7; by sequence model)
- Bacillus thuringiensis subsp. konkukian (strain 97-27): dapF (Q6HBW8; by sequence model)
- Bacillus velezensis (strain DSM 23117 / BGSC 10A6 / LMG 26770 / FZB42) (Bacillus amyloliquefaciens subsp. plantarum): dapF (A7Z8D3; by sequence model)
- Bacteroides fragilis (strain YCH46): dapF (Q64SY7; by sequence model)
- Bacteroides thetaiotaomicron (strain ATCC 29148 / DSM 2079 / JCM 5827 / CCUG 10774 / NCTC 10582 / VPI-5482 / E50): dapF (Q8AAB7; by sequence model)
- Bartonella bacilliformis (strain ATCC 35685 / KC583 / Herrer 020/F12,63): dapF (A1UQV5; by sequence model)
- Bartonella henselae (strain ATCC 49882 / DSM 28221 / CCUG 30454 / Houston 1) (Rochalimaea henselae): dapF (Q6G1L7; by sequence model)
- Bartonella quintana (strain Toulouse) (Rochalimaea quintana): dapF (Q6FYC7; by sequence model)
- Bartonella tribocorum (strain DSM 28219 / CCUG 45778 / CIP 105476 / IBS 506): dapF (A9IZW1; by sequence model)
- Baumannia cicadellinicola subsp. Homalodisca coagulata: dapF (Q1LTX0; by sequence model)
- Beijerinckia indica subsp. indica (strain ATCC 9039 / DSM 1715 / NCIMB 8712): dapF (B2IEM1; by sequence model)
- Blochmanniella floridana: dapF (Q7VRM5; by sequence model)
- Blochmanniella pennsylvanica (strain BPEN): dapF (Q491Z7; by sequence model)
- Brachyspira hyodysenteriae (strain ATCC 49526 / WA1): dapF (C0QZX1; by sequence model)
- Bradyrhizobium diazoefficiens (strain JCM 10833 / BCRC 13528 / IAM 13628 / NBRC 14792 / USDA 110): dapF (Q89X45; by sequence model)
- Bradyrhizobium sp. (strain BTAi1 / ATCC BAA-1182): dapF (A5E915; by sequence model)
- Bradyrhizobium sp. (strain ORS 278): dapF (A4YKA5; by sequence model)
- Brucella abortus (strain 2308): dapF (Q2YLR4; by sequence model)
- Brucella abortus (strain S19): dapF (B2S885; by sequence model)
- Brucella abortus biovar 1 (strain 9-941): dapF (Q57AW6; by sequence model)
- Brucella anthropi (strain ATCC 49188 / DSM 6882 / CCUG 24695 / JCM 21032 / LMG 3331 / NBRC 15819 / NCTC 12168 / Alc 37) (Ochrobactrum anthropi): dapF (A6WXE4; by sequence model)
- Brucella canis (strain ATCC 23365 / NCTC 10854 / RM-666): dapF (A9M8R8; by sequence model)
- Brucella melitensis biotype 1 (strain ATCC 23456 / CCUG 17765 / NCTC 10094 / 16M): dapF (Q8YJF0; by sequence model)
- Brucella melitensis biotype 2 (strain ATCC 23457): dapF (C0RFH7; by sequence model)
- Brucella ovis (strain ATCC 25840 / 63/290 / NCTC 10512): dapF (A5VSQ7; by sequence model)
- Brucella suis (strain ATCC 23445 / NCTC 10510): dapF (B0CIT6; by sequence model)
- Brucella suis biovar 1 (strain 1330): dapF (Q8FYF0; by sequence model)
- Buchnera aphidicola subsp. Acyrthosiphon pisum (strain 5A): dapF (B8D8F1; by sequence model)
- Buchnera aphidicola subsp. Acyrthosiphon pisum (strain APS) (Acyrthosiphon pisum symbiotic bacterium): dapF (P57649; by sequence model)
- Buchnera aphidicola subsp. Acyrthosiphon pisum (strain Tuc7): dapF (B8D8A8; by sequence model)
- Buchnera aphidicola subsp. Baizongia pistaciae (strain Bp): dapF (P59582; by sequence model)
- Buchnera aphidicola subsp. Schizaphis graminum (strain Sg): dapF (Q8K901; by sequence model)
- Burkholderia ambifaria (strain ATCC BAA-244 / DSM 16087 / CCUG 44356 / LMG 19182 / AMMD) (Burkholderia cepacia (strain AMMD)): dapF (Q0BAY6; by sequence model)
- Burkholderia mallei (strain ATCC 23344): dapF (Q62EZ3; by sequence model)
- Burkholderia mallei (strain NCTC 10229): dapF (A2S862; by sequence model)
- Burkholderia mallei (strain NCTC 10247): dapF (A3MRQ6; by sequence model)
- Burkholderia mallei (strain SAVP1): dapF (A1V7L3; by sequence model)
- Burkholderia pseudomallei (strain 1106a): dapF (A3NQ71; by sequence model)
- Burkholderia pseudomallei (strain 668): dapF (A3N4H9; by sequence model)
- Burkholderia pseudomallei (strain K96243): dapF (Q63YH7; by sequence model)
- Burkholderia thailandensis (strain ATCC 700388 / DSM 13276 / CCUG 48851 / CIP 106301 / E264): dapF (Q2T269; by sequence model)
- Burkholderia vietnamiensis (strain G4 / LMG 22486) (Burkholderia cepacia (strain R1808)): dapF (A4JIQ6; by sequence model)
- Caldanaerobacter subterraneus subsp. tengcongensis (strain DSM 15242 / JCM 11007 / NBRC 100824 / MB4) (Thermoanaerobacter tengcongensis): dapF (Q8R9S4; by sequence model)
- Campylobacter jejuni (strain RM1221): dapF (Q5HSQ5; by sequence model)
- Campylobacter jejuni subsp. doylei (strain ATCC BAA-1458 / RM4099 / 269.97): dapF (A7H5P5; by sequence model)
- Campylobacter jejuni subsp. jejuni serotype O:2 (strain ATCC 700819 / NCTC 11168): dapF (Q9PMD8; by sequence model)
- Campylobacter jejuni subsp. jejuni serotype O:23/36 (strain 81-176): dapF (A1W1D0; by sequence model)
- Campylobacter jejuni subsp. jejuni serotype O:6 (strain 81116 / NCTC 11828): dapF (A8FNJ1; by sequence model)
- Campylobacter lari (strain RM2100 / D67 / ATCC BAA-1060): dapF (B9KED6; by sequence model)
- Carboxydothermus hydrogenoformans (strain ATCC BAA-161 / DSM 6008 / Z-2901): dapF (Q3AC09; by sequence model)
- Caulobacter sp. (strain K31): dapF (B0T542; by sequence model)
- Caulobacter vibrioides (strain ATCC 19089 / CIP 103742 / CB 15) (Caulobacter crescentus): dapF (Q9A280; by sequence model)
- Caulobacter vibrioides (strain NA1000 / CB15N) (Caulobacter crescentus): dapF (B8GVW2; by sequence model)
- Cellvibrio japonicus (strain Ueda107) (Pseudomonas fluorescens subsp. cellulosa): dapF (B3PEI8; by sequence model)
- Cereibacter sphaeroides (strain ATCC 17023 / DSM 158 / JCM 6121 / CCUG 31486 / LMG 2827 / NBRC 12203 / NCIMB 8253 / ATH 2.4.1.) (Rhodobacter sphaeroides): dapF (Q3IZB6; by sequence model)
- Chelativorans sp. (strain BNC1): dapF (Q11CW3; by sequence model)
- Chlamydia muridarum (strain MoPn / Nigg): dapF (Q9PJW2; by sequence model)
- Chlamydia pneumoniae (Chlamydophila pneumoniae): dapF (Q9Z833; by sequence model)
- Chlamydia trachomatis serovar A (strain ATCC VR-571B / DSM 19440 / HAR-13): dapF (Q3KLS0; by sequence model)
- Chlamydia trachomatis serovar D (strain ATCC VR-885 / DSM 19411 / UW-3/Cx): dapF (O84437; by sequence model)
- Chlamydia trachomatis serovar L2 (strain ATCC VR-902B / DSM 19102 / 434/Bu): dapF (B0B802; by sequence model)
- Chlamydia trachomatis serovar L2b (strain UCH-1/proctitis): dapF (B0BC67; by sequence model)
- Chlorobaculum tepidum (strain ATCC 49652 / DSM 12025 / NBRC 103806 / TLS) (Chlorobium tepidum): dapF (Q8KAX9; by sequence model)
- Chromobacterium violaceum (strain ATCC 12472 / DSM 30191 / JCM 1249 / CCUG 213 / NBRC 12614 / NCIMB 9131 / NCTC 9757 / MK): dapF (Q7NV18; by sequence model)
- Chromohalobacter israelensis (strain ATCC BAA-138 / DSM 3043 / CIP 106854 / NCIMB 13768 / 1H11) (Chromohalobacter salexigens): dapF (Q1QSV1; by sequence model)
- Clavibacter michiganensis subsp. michiganensis (strain NCPPB 382): dapF (A5CSL3; by sequence model)
- Clavibacter sepedonicus (Clavibacter michiganensis subsp. sepedonicus): dapF (B0RHB0; by sequence model)
- Clostridium acetobutylicum (strain ATCC 824 / DSM 792 / JCM 1419 / IAM 19013 / LMG 5710 / NBRC 13948 / NRRL B-527 / VKM B-1787 / 2291 / W): dapF (Q97FV2; by sequence model)
- Clostridium perfringens (strain 13 / Type A): dapF (Q46185; by sequence model)
- Colwellia psychrerythraea (strain 34H / ATCC BAA-681) (Vibrio psychroerythus): dapF (Q48AR8; by sequence model)
- Corynebacterium aurimucosum (strain ATCC 700975 / DSM 44827 / CIP 107346 / CN-1) (Corynebacterium nigricans): dapF (C3PGX6; by sequence model)
- Corynebacterium efficiens (strain DSM 44549 / YS-314 / AJ 12310 / JCM 11189 / NBRC 100395): dapF (Q8FPE1; by sequence model)
- Corynebacterium glutamicum (strain R): dapF (A4QEV1; by sequence model)
- Coxiella burnetii (strain CbuG_Q212) (Coxiella burnetii (strain Q212)): dapF (B6J395; by sequence model)
- Coxiella burnetii (strain CbuK_Q154) (Coxiella burnetii (strain Q154)): dapF (B6J630; by sequence model)
- Coxiella burnetii (strain Dugway 5J108-111): dapF (A9KGY8; by sequence model)
- Coxiella burnetii (strain RSA 331 / Henzerling II): dapF (A9N9J6; by sequence model)
- Coxiella burnetii (strain RSA 493 / Nine Mile phase I): dapF (Q83AD4; by sequence model)
- Cronobacter sakazakii (strain ATCC BAA-894) (Enterobacter sakazakii): dapF (A7MQK2; by sequence model)
- Cupriavidus metallidurans (strain ATCC 43123 / DSM 2839 / NBRC 102507 / CH34) (Ralstonia metallidurans): dapF (Q1LS37; by sequence model)
- Cupriavidus necator (strain ATCC 17699 / DSM 428 / KCTC 22496 / NCIMB 10442 / H16 / Stanier 337) (Ralstonia eutropha): dapF (Q0KF42; by sequence model)
- Cupriavidus pinatubonensis (strain JMP 134 / LMG 1197) (Cupriavidus necator (strain JMP 134)): dapF (Q476V3; by sequence model)
- Cupriavidus taiwanensis (strain DSM 17343 / BCRC 17206 / CCUG 44338 / CIP 107171 / LMG 19424 / R1) (Ralstonia taiwanensis (strain LMG 19424)): dapF (B2AGE5; by sequence model)
- Cyanothece sp. (strain PCC 7425 / ATCC 29141): dapF (B8HU20; by sequence model)
- Dechloromonas aromatica (strain RCB): dapF (Q47JN0; by sequence model)
- Desulfitobacterium hafniense (strain DSM 10664 / DCB-2): dapF (B8FSD4; by sequence model)
- Desulforamulus reducens (strain ATCC BAA-1160 / DSM 100696 / MI-1) (Desulfotomaculum reducens): dapF (A4J568; by sequence model)
- Desulforapulum autotrophicum (strain ATCC 43914 / DSM 3382 / VKM B-1955 / HRM2) (Desulfobacterium autotrophicum): dapF (C0QAP3; by sequence model)
- Desulforudis audaxviator (strain MP104C): dapF (B1I545; by sequence model)
- Desulfovibrio desulfuricans (strain ATCC 27774 / DSM 6949 / MB): dapF (B8IZX7; by sequence model)
- Ectopseudomonas mendocina (strain ymp) (Pseudomonas mendocina): dapF (A4XNX4; by sequence model)
- Edwardsiella ictaluri (strain 93-146): dapF (C5BBD4; by sequence model)
- Elusimicrobium minutum (strain Pei191): dapF (B2KDH2; by sequence model)
- Enterobacter sp. (strain 638): dapF (A4WG08; by sequence model)
- Enterococcus faecalis (strain ATCC 700802 / V583): dapF (Q838I3; by sequence model)
- Erwinia tasmaniensis (strain DSM 17950 / CFBP 7177 / CIP 109463 / NCPPB 4357 / Et1/99): dapF (B2VI49; by sequence model)
- Erythrobacter litoralis (strain HTCC2594): dapF (Q2NBR6; by sequence model)
- Escherichia coli (strain 55989 / EAEC): dapF (B7L969; by sequence model)
- Escherichia coli (strain ATCC 8739 / DSM 1576 / NBRC 3972 / NCIMB 8545 / WDCM 00012 / Crooks): dapF (B1IW95; by sequence model)
- Escherichia coli (strain K12 / DH10B): dapF (B1XAH6; by sequence model)
- Escherichia coli (strain K12 / MC4100 / BW2952): dapF (C4ZZ73; by sequence model)
- Escherichia coli (strain SMS-3-5 / SECEC): dapF (B1LLY0; by sequence model)
- Escherichia coli O127:H6 (strain E2348/69 / EPEC): dapF (B7UNC6; by sequence model)
- Escherichia coli O139:H28 (strain E24377A / ETEC): dapF (A7ZU14; by sequence model)
- Escherichia coli O157:H7: dapF (P0A6K2; by sequence model)
- Escherichia coli O157:H7 (strain EC4115 / EHEC): dapF (B5YY56; by sequence model)
- Escherichia coli O17:K52:H18 (strain UMN026 / ExPEC): dapF (B7NFB1; by sequence model)
- Escherichia coli O45:K1 (strain S88 / ExPEC): dapF (B7MH73; by sequence model)
- Escherichia coli O6:H1 (strain CFT073 / ATCC 700928 / UPEC): dapF (Q8FBN6; by sequence model)
- Escherichia coli O6:K15:H31 (strain 536 / UPEC): dapF (Q0TAR6; by sequence model)
- Escherichia coli O7:K1 (strain IAI39 / ExPEC): dapF (B7NTD3; by sequence model)
- Escherichia coli O8 (strain IAI1): dapF (B7M611; by sequence model)
- Escherichia coli O81 (strain ED1a): dapF (B7MR29; by sequence model)
- Escherichia coli O9:H4 (strain HS): dapF (A8A6R7; by sequence model)
- Escherichia fergusonii (strain ATCC 35469 / DSM 13698 / CCUG 18766 / IAM 14443 / JCM 21226 / LMG 7866 / NBRC 102419 / NCTC 12128 / CDC 0568-73): dapF (B7LU47; by sequence model)
- Flavobacterium psychrophilum (strain ATCC 49511 / DSM 21280 / CIP 103535 / JIP02/86): dapF (A6GYX5; by sequence model)
- Gemmatimonas aurantiaca (strain DSM 14586 / JCM 11422 / NBRC 100505 / T-27): dapF (C1A8U3; by sequence model)
- Geobacillus kaustophilus (strain HTA426): dapF (Q5KVP4; by sequence model)
- Geobacillus sp. (strain WCH70): dapF (C5D729; by sequence model)
- Geobacillus thermodenitrificans (strain NG80-2): dapF (A4ISE8; by sequence model)
- Gillisella ampelina (strain ATCC BAA-846 / DSM 112012 / S4) (Agrobacterium vitis): dapF (B9JUB9; by sequence model)
- Glaesserella parasuis serovar 5 (strain SH0165) (Haemophilus parasuis): dapF (B8F878; by sequence model)
- Gloeothece citriformis (strain PCC 7424) (Cyanothece sp. (strain PCC 7424)): dapF (B7KH06; by sequence model)
- Gluconobacter oxydans (strain 621H) (Gluconobacter suboxydans): dapF (Q5FQZ4; by sequence model)
- Granulibacter bethesdensis (strain ATCC BAA-1260 / CGDNIH1): dapF (Q0BS04; by sequence model)
- Haemophilus ducreyi (strain 35000HP / ATCC 700724): dapF (Q7VPN0; by sequence model)
- Haemophilus influenzae (strain 86-028NP): dapF (Q4QME8; by sequence model)
- Haemophilus influenzae (strain PittEE): dapF (A5UDX5; by sequence model)
- Haemophilus influenzae (strain PittGG): dapF (A5UHQ4; by sequence model)
- Hahella chejuensis (strain KCTC 2396): dapF (Q2SQ64; by sequence model)
- Halalkalibacterium halodurans (strain ATCC BAA-125 / DSM 18197 / FERM 7344 / JCM 9153 / C-125) (Bacillus halodurans): dapF (Q9K7F0; by sequence model)
- Halorhodospira halophila (strain DSM 244 / SL1) (Ectothiorhodospira halophila (strain DSM 244 / SL1)): dapF (A1WWB3; by sequence model)
- Halothermothrix orenii (strain H 168 / OCM 544 / DSM 9562): dapF (B8CX90; by sequence model)
- Helicobacter pylori (strain ATCC 700392 / 26695) (Campylobacter pylori): dapF (O25290; by sequence model)
- Helicobacter pylori (strain DSM 105292 / G27): dapF (B5Z6T7; by sequence model)
- Helicobacter pylori (strain HPAG1): dapF (Q1CTW0; by sequence model)
- Helicobacter pylori (strain J99 / ATCC 700824) (Campylobacter pylori J99): dapF (Q9ZLR5; by sequence model)
- Helicobacter pylori (strain P12): dapF (B6JLE8; by sequence model)
- Helicobacter pylori (strain Shi470): dapF (B2UTR2; by sequence model)
- Heliobacterium modesticaldum (strain ATCC 51547 / Ice1): dapF (B0TGR9; by sequence model)
- Herminiimonas arsenicoxydans: dapF (A4G980; by sequence model)
- Histophilus somni (strain 129Pt) (Haemophilus somnus): dapF (Q0I572; by sequence model)
- Histophilus somni (strain 2336) (Haemophilus somnus): dapF (B0UWU6; by sequence model)
- Hydrogenobaculum sp. (strain Y04AAS1): dapF (B4U9P0; by sequence model)
- Idiomarina loihiensis (strain ATCC BAA-735 / DSM 15497 / L2-TR): dapF (Q5QUS6; by sequence model)
- Lactiplantibacillus plantarum (strain ATCC BAA-793 / NCIMB 8826 / WCFS1) (Lactobacillus plantarum): dapF (Q88V90; by sequence model)
- Laribacter hongkongensis (strain HLHK9): dapF (C1D8Q0; by sequence model)
- Legionella pneumophila (strain Corby): dapF (A5IHM9; by sequence model)
- Legionella pneumophila (strain Lens): dapF (Q5WZH5; by sequence model)
- Legionella pneumophila (strain Paris): dapF (Q5X822; by sequence model)

Enzyme classification: EC 5.1.1.7, diaminopimelate epimerase
Gene Ontology function: GO:0008837 diaminopimelate epimerase activity
Cross-references: EcoCyc DIAMINOPIMEPIM-RXN; MetaCyc DIAMINOPIMEPIM-RXN; KEGG R02735
Rhea entry RHEA:15393. (part 1 of 2)
